Bmp6 (MGI:MGI:88182)
Organism: Mus musculus
Type: Gene Ontology causal activity model

Annotated activities:
- Bmp6 has BMP receptor binding [sequence orthology: PMID 7811286]
- Bmp6 acts causally upstream of or within endochondral ossification (occurs in sternum) [mutant phenotype: PMID 9664685]
- Bmp6 acts causally upstream of or within intracellular iron ion homeostasis (occurs in retina) [mutant phenotype: PMID 21703414]
- Bmp6 acts causally upstream of or within male genitalia development (results in development of os penis) [genetic interaction: PMID 9664685]
- Bmp6 acts causally upstream of or within BMP signaling pathway [direct assay: PMID 19852960]
- Bmp6 acts causally upstream of or within positive regulation of neuron differentiation [direct assay: PMID 9786991]
- Bmp6 acts causally upstream of or within osteoblast differentiation (results in acquisition of features of osteoblast) [genetic interaction: PMID 16109715]
- Bmp6 acts causally upstream of or within cell differentiation (results in acquisition of features of retinal ganglion cell) [mutant phenotype: PMID 14623245]
- Bmp6 has protein binding; input Chrdl2 [physical interaction: PMID 14660436]
- Bmp6 has protein binding; input Bmper [physical interaction: PMID 12897139]
- Bmp6 has protein binding [physical interaction: PMID 14623234]
- Bmp6 has protein heterodimerization activity [sequence orthology: PMID 7811286]